Organism: Rickettsia bellii (strain OSU 85-389)

Member: 7-cyano-7-deazaguanine synthase, gene queC (A1I_02865), UniProt A8GVR7, EC 6.3.4.20
  7-carboxy-7-carbaguanine + NH4(+) + 2 ATP => 7-cyano-7-carbaguanine + 2 AMP + 2 diphosphate + 2 H(+) [RHEA:27982]
  7-carboxy-7-carbaguanine + ATP + H(+) => 7-carboxyadenylyl-7-carbaguanine + diphosphate [RHEA:85175]
  7-carboxyadenylyl-7-carbaguanine + NH4(+) => 7-amido-7-carbaguanine + AMP + 2 H(+) [RHEA:85179]
  7-amido-7-carbaguanine + ATP => 7-iminomethyladenylyl-7-carbaguanine + diphosphate [RHEA:85183]
  7-iminomethyladenylyl-7-carbaguanine => 7-cyano-7-carbaguanine + AMP + H(+) [RHEA:85187]
  Cofactors: Zn(2+)
  Evidence for the pathway: by sequence model

Pathway: 7-cyano-7-deazaguanine biosynthesis (purine metabolism) in Rickettsia bellii (strain OSU 85-389).
